Streptozocin (part 3 of 25)
Rattus norvegicus, Comparative Toxicogenomics Database, MeSH D013311

- [Resveratrol co-treated with Streptozocin] results in decreased expression of CAR3 mRNA (PMID 25905778)
- GHRL protein promotes the reaction [Streptozocin results in decreased expression of CARTPT mRNA] (PMID 20219977)
- Allopurinol inhibits the reaction [Streptozocin results in increased expression of CASP1 mRNA] (PMID 23647015)
- Allopurinol inhibits the reaction [Streptozocin results in increased expression of CASP1 protein] (PMID 23647015)
- Dimethyl Fumarate inhibits the reaction [[Streptozocin co-treated with Dietary Fats] results in increased cleavage of CASP1 protein] (PMID 36999408)
- [Glyburide co-treated with Dimethyl Fumarate] inhibits the reaction [[Streptozocin co-treated with Dietary Fats] results in increased cleavage of CASP1 protein] (PMID 36999408)
- Glyburide inhibits the reaction [[Streptozocin co-treated with Dietary Fats] results in increased cleavage of CASP1 protein] (PMID 36999408)
- Insulin promotes the reaction [Ozone inhibits the reaction [Streptozocin results in increased expression of CASP1 mRNA]] (PMID 26614261)
- Metformin inhibits the reaction [[Streptozocin co-treated with Dietary Fats] results in increased cleavage of CASP1 protein] (PMID 36999408)
- Ozone inhibits the reaction [Streptozocin results in increased expression of CASP1 mRNA] (PMID 26614261)
- palbinone inhibits the reaction [Streptozocin results in increased expression of and results in increased cleavage of CASP1 protein] (PMID 32202043)
- Quercetin inhibits the reaction [Streptozocin results in increased expression of CASP1 mRNA] (PMID 23647015)
- Quercetin inhibits the reaction [Streptozocin results in increased expression of CASP1 protein] (PMID 23647015)
- scutellarin inhibits the reaction [Streptozocin results in increased expression of CASP1 mRNA] (PMID 37081038)
- [Streptozocin co-treated with Dietary Fats] results in increased cleavage of CASP1 protein (PMID 36999408)
- Streptozocin results in increased expression of and results in increased cleavage of CASP1 protein (PMID 32202043)
- Curcumin inhibits the reaction [Streptozocin results in increased cleavage of CASP12 protein] (PMID 25541178)
- 3,3',4,5'-tetrahydroxystilbene inhibits the reaction [Streptozocin results in increased expression of CASP3 protein] (PMID 31323227)
- 4-phenylbutyric acid inhibits the reaction [Streptozocin results in increased cleavage of CASP3 protein] (PMID 30980806)
- Acetylcysteine inhibits the reaction [Streptozocin results in increased activity of CASP3 protein] (PMID 19840221)
- Anthocyanins inhibits the reaction [Streptozocin results in increased cleavage of CASP3 protein] (PMID 28856781)
- arjunolic acid inhibits the reaction [Streptozocin results in increased activity of CASP3 protein] (PMID 19133311, 19682444, 20053369)
- Ascorbic Acid inhibits the reaction [Streptozocin results in increased activity of CASP3 protein] (PMID 18758938)
- bisacurone inhibits the reaction [[Dietary Sugars co-treated with Dietary Fats co-treated with Streptozocin] results in increased expression of CASP3 protein] (PMID 36510688)
- Curcumin inhibits the reaction [Streptozocin results in increased cleavage of CASP3 protein] (PMID 25541178)
- Curcumin inhibits the reaction [Streptozocin results in increased expression of CASP3 protein] (PMID 23267840)
- diallyl trisulfide inhibits the reaction [Streptozocin results in decreased cleavage of CASP3 protein] (PMID 23453443)
- [Dietary Sugars co-treated with Dietary Fats co-treated with Streptozocin] results in increased expression of CASP3 protein (PMID 36510688)
- Ellagic Acid inhibits the reaction [Streptozocin results in increased expression of CASP3 protein] (PMID 34661493)
- Ellagic Acid promotes the reaction [sinapinic acid inhibits the reaction [Streptozocin results in increased expression of CASP3 protein]] (PMID 34661493)
- ferulic acid analog inhibits the reaction [Streptozocin results in increased activity of CASP3 protein] (PMID 31029786)
- Glyburide inhibits the reaction [[Dietary Sugars co-treated with Dietary Fats co-treated with Streptozocin] results in increased expression of CASP3 protein] (PMID 36510688)
- Glyburide inhibits the reaction [Streptozocin results in increased expression of CASP3 protein] (PMID 36504472)
- Ibuprofen inhibits the reaction [Streptozocin results in increased activity of CASP3 protein] (PMID 24333387)
- Ibuprofen inhibits the reaction [Streptozocin results in increased expression of CASP3 mRNA] (PMID 24333387)
- Imatinib Mesylate inhibits the reaction [Streptozocin results in increased expression of CASP3 protein] (PMID 32710900)
- INS1 protein inhibits the reaction [Streptozocin results in increased expression of CASP3 protein] (PMID 23267840)
- Insulin promotes the reaction [Ozone inhibits the reaction [Streptozocin results in increased expression of CASP3 mRNA]] (PMID 26614261)
- Memantine inhibits the reaction [Streptozocin results in increased activity of CASP3 protein] (PMID 24333387)
- Memantine inhibits the reaction [Streptozocin results in increased expression of CASP3 mRNA] (PMID 24333387)
- Metformin inhibits the reaction [Streptozocin results in increased expression of CASP3 mRNA] (PMID 35414346)
- morin inhibits the reaction [Streptozocin results in increased expression of CASP3 mRNA] (PMID 35414346)
- nifuroxazide inhibits the reaction [Streptozocin results in increased activity of CASP3 protein] (PMID 29606028)
- nifuroxazide inhibits the reaction [Streptozocin results in increased cleavage of CASP3 protein] (PMID 29606028)
- Ozone inhibits the reaction [Streptozocin results in increased expression of CASP3 mRNA] (PMID 26614261)
- Pentoxifylline inhibits the reaction [Streptozocin results in increased cleavage of CASP3 protein] (PMID 37431890)
- Phosphocreatine inhibits the reaction [Streptozocin results in decreased expression of CASP3 protein] (PMID 34455488)
- Phosphocreatine inhibits the reaction [Streptozocin results in increased expression of CASP3 protein modified form] (PMID 34455488)
- Propofol inhibits the reaction [Streptozocin results in increased cleavage of CASP3 protein] (PMID 24810525)
- Resveratrol inhibits the reaction [Streptozocin results in increased cleavage of CASP3 protein] (PMID 26499206)
- Rivastigmine inhibits the reaction [Streptozocin results in increased activity of CASP3 protein] (PMID 32805344)
- [Rolipram co-treated with Pentoxifylline] inhibits the reaction [Streptozocin results in increased cleavage of CASP3 protein] (PMID 37431890)
- Rolipram inhibits the reaction [Streptozocin results in increased cleavage of CASP3 protein] (PMID 37431890)
- Rosiglitazone inhibits the reaction [Streptozocin results in increased cleavage of CASP3 protein] (PMID 21599458)
- sinapinic acid inhibits the reaction [Streptozocin results in increased expression of CASP3 protein] (PMID 34661493)
- sinapinic acid promotes the reaction [Ellagic Acid inhibits the reaction [Streptozocin results in increased expression of CASP3 protein]] (PMID 34661493)
- [Streptozocin co-treated with Arsenic] results in increased expression of CASP3 mRNA (PMID 32246071)
- [Streptozocin co-treated with Cadmium] results in increased expression of CASP3 mRNA (PMID 32246071)
- [Streptozocin co-treated with IGF2R protein modified form] results in increased expression of CASP3 protein modified form (PMID 36462176)
- [Streptozocin co-treated with Lead co-treated with Manganese co-treated with Cadmium co-treated with Arsenic] results in increased expression of CASP3 mRNA (PMID 32246071)
- [Streptozocin co-treated with Lead] results in increased expression of CASP3 mRNA (PMID 32246071)
- [Streptozocin co-treated with Manganese] results in increased expression of CASP3 mRNA (PMID 32246071)
- Streptozocin results in increased expression of and results in increased cleavage of CASP3 protein (PMID 26499206)
- Thioctic Acid inhibits the reaction [Streptozocin results in increased expression of CASP3 protein] (PMID 19951573)
- Tropisetron inhibits the reaction [Streptozocin results in increased expression of CASP3 protein] (PMID 36504472)
- Vitamin B 12 inhibits the reaction [Streptozocin results in increased cleavage of CASP3 protein] (PMID 38049026)
- dapagliflozin inhibits the reaction [[Streptozocin co-treated with Fructose] results in increased expression of CASP7 protein] (PMID 30551545)
- dapagliflozin promotes the reaction [Metformin inhibits the reaction [[Streptozocin co-treated with Fructose] results in increased expression of CASP7 protein]] (PMID 30551545)
- Metformin inhibits the reaction [[Streptozocin co-treated with Fructose] results in increased expression of CASP7 protein] (PMID 30551545)
- Metformin promotes the reaction [dapagliflozin inhibits the reaction [[Streptozocin co-treated with Fructose] results in increased expression of CASP7 protein]] (PMID 30551545)
- [Streptozocin co-treated with Fructose] results in increased expression of CASP7 protein (PMID 30551545)
- Anthocyanins inhibits the reaction [Streptozocin results in increased expression of CASP8 protein] (PMID 28856781)
- Curcumin inhibits the reaction [Streptozocin results in increased cleavage of CASP8 protein] (PMID 25541178)
- Curcumin inhibits the reaction [Streptozocin results in increased expression of CASP8 mRNA] (PMID 23267840)
- INS1 protein inhibits the reaction [Streptozocin results in increased expression of CASP8 mRNA] (PMID 23267840)
- nifuroxazide inhibits the reaction [Streptozocin results in increased activity of CASP8 protein] (PMID 29606028)
- Anthocyanins inhibits the reaction [Streptozocin results in increased expression of CASP9 protein] (PMID 28856781)
- bisacurone inhibits the reaction [[Dietary Sugars co-treated with Dietary Fats co-treated with Streptozocin] results in increased expression of CASP9 protein] (PMID 36510688)
- [Dietary Sugars co-treated with Dietary Fats co-treated with Streptozocin] results in increased expression of CASP9 protein (PMID 36510688)
- Glyburide inhibits the reaction [[Dietary Sugars co-treated with Dietary Fats co-treated with Streptozocin] results in increased expression of CASP9 protein] (PMID 36510688)
- IGF2R protein modified form inhibits the reaction [Streptozocin results in increased expression of CASP9 protein] (PMID 36462176)
- Insulin promotes the reaction [Ozone inhibits the reaction [Streptozocin results in increased expression of CASP9 mRNA]] (PMID 26614261)
- nifuroxazide inhibits the reaction [Streptozocin results in increased activity of CASP9 protein] (PMID 29606028)
- Ozone inhibits the reaction [Streptozocin results in increased expression of CASP9 mRNA] (PMID 26614261)
- Phosphocreatine inhibits the reaction [Streptozocin results in decreased expression of CASP9 protein] (PMID 34455488)
- Streptozocin results in increased expression of and results in increased cleavage of CASP9 protein (PMID 15976052)
- Thioctic Acid inhibits the reaction [Streptozocin results in increased expression of CASP9 protein] (PMID 19951573)
- 1,3-dimethoxy-5-methyl-2-(3-methyl-6-(1-methylethenyl)-2-cyclohexen-1-yl)benzene inhibits the reaction [4-(3-3,4-p-menthadien-(1,8)-yl)olivetol inhibits the reaction [Streptozocin results in increased expression of CAT protein]] (PMID 29274332)
- 2-hydroxy-4-methoxy benzoic acid inhibits the reaction [Streptozocin results in decreased activity of CAT protein] (PMID 23716880)
- 4-(3-3,4-p-menthadien-(1,8)-yl)olivetol inhibits the reaction [Streptozocin results in increased expression of CAT protein] (PMID 29274332)
- 4-methyl-2-((2-methylbenzyl) amino)-1,3-thiazole-5-carboxylic acid inhibits the reaction [Streptozocin results in decreased activity of CAT protein] (PMID 29233026)
- 5,3'-dihydroxy-3,6,7,4',5'-pentamethoxyflavone inhibits the reaction [Streptozocin results in decreased expression of CAT protein] (PMID 25986969)
- 6-hydroxy-2,5,7,8-tetramethylchroman-2-carboxylic acid inhibits the reaction [Streptozocin results in decreased expression of CAT protein] (PMID 17042909)
- Acetylcysteine inhibits the reaction [Streptozocin results in decreased activity of CAT protein] (PMID 19840221)
- allyl methyl sulfide inhibits the reaction [Streptozocin results in decreased activity of CAT protein] (PMID 30318971)
- alpha-Tocopherol inhibits the reaction [Streptozocin results in decreased expression of CAT protein] (PMID 19464315)
- arjunolic acid inhibits the reaction [Streptozocin results in decreased activity of CAT protein] (PMID 19133311, 19682444, 20053369)
- asiatic acid inhibits the reaction [Streptozocin results in decreased activity of CAT protein] (PMID 26286522)
- Berberine affects the reaction [[Streptozocin co-treated with Dietary Carbohydrates co-treated with Dietary Fats] affects the activity of CAT protein] (PMID 20828602)
- Bezafibrate inhibits the reaction [Streptozocin results in decreased activity of CAT protein] (PMID 17145126)
- bisacurone inhibits the reaction [[Dietary Sugars co-treated with Dietary Fats co-treated with Streptozocin] results in decreased activity of CAT protein] (PMID 36510688)
- caryophyllene inhibits the reaction [Streptozocin results in decreased activity of CAT protein] (PMID 26748309)
- CAT protein inhibits the reaction [Streptozocin results in increased expression of GNA11 protein] (PMID 20691780)
- CAT protein inhibits the reaction [Streptozocin results in increased expression of GNAQ protein] (PMID 20691780)
- CAT protein inhibits the reaction [Streptozocin results in increased expression of PLCB1 protein] (PMID 20691780)
- CAT protein inhibits the reaction [Streptozocin results in increased expression of PLCB2 protein] (PMID 20691780)
- CAT protein results in decreased susceptibility to Streptozocin (PMID 15855331)
- Chlorpyrifos promotes the reaction [Streptozocin results in increased activity of CAT protein] (PMID 31400774)
- Chromium inhibits the reaction [Streptozocin results in decreased activity of CAT protein] (PMID 23122718)
- chromium tripicolinate inhibits the reaction [Streptozocin results in decreased activity of CAT protein] (PMID 23122718)
- cobaltiprotoporphyrin inhibits the reaction [Streptozocin results in decreased expression of CAT protein] (PMID 15821039)
- corilagin inhibits the reaction [Streptozocin results in decreased activity of CAT protein] (PMID 30582900)
- coumarin inhibits the reaction [[Niacinamide co-treated with Streptozocin] results in decreased activity of CAT protein] (PMID 21630391)
- crocin inhibits the reaction [Streptozocin results in decreased activity of CAT protein] (PMID 29409856)
- Curcumin inhibits the reaction [Streptozocin results in decreased expression of CAT protein] (PMID 24760747)
- dapagliflozin inhibits the reaction [Streptozocin results in decreased expression of CAT protein] (PMID 37352119)
- [Dietary Fats co-treated with Streptozocin] results in decreased activity of CAT protein (PMID 24877639, 36169646)
- [Dietary Fats co-treated with Streptozocin] results in decreased expression of CAT protein (PMID 31100278)
- [Dietary Sugars co-treated with Dietary Fats co-treated with Streptozocin] results in decreased activity of CAT protein (PMID 36510688)
- Diltiazem inhibits the reaction [Streptozocin results in decreased activity of CAT protein] (PMID 15957552)
- Dimethyl Fumarate inhibits the reaction [[Streptozocin co-treated with Dietary Fats] results in decreased expression of CAT protein] (PMID 36999408)
- Diosmin inhibits the reaction [[Streptozocin co-treated with Niacinamide] results in decreased activity of CAT protein] (PMID 22056647)
- diphenyldiselenide inhibits the reaction [Streptozocin results in decreased activity of CAT protein] (PMID 33639173)
- diphenyldiselenide inhibits the reaction [Streptozocin results in decreased expression of CAT mRNA] (PMID 33639173)
- Ellagic Acid inhibits the reaction [[Dietary Fats co-treated with Streptozocin] results in decreased activity of CAT protein] (PMID 24877639)
- eupafolin inhibits the reaction [[Streptozocin co-treated with Niacinamide] results in decreased expression of CAT protein] (PMID 37566541)
- fenugreek seed meal inhibits the reaction [Streptozocin results in decreased activity of CAT protein] (PMID 25057273)
- Ficusin inhibits the reaction [[Streptozocin co-treated with Dietary Fats] results in decreased activity of CAT protein] (PMID 27350165)
- [Fructose co-treated with Streptozocin] results in decreased activity of CAT protein (PMID 33823243)
- Gallic Acid inhibits the reaction [[Streptozocin co-treated with Dietary Fats] results in decreased activity of CAT protein] (PMID 26341651)
- Gallic Acid inhibits the reaction [Streptozocin results in decreased activity of CAT protein] (PMID 29331653)
- geraniol inhibits the reaction [Streptozocin results in decreased activity of CAT protein] (PMID 24752916, 28178614)
- Gliclazide inhibits the reaction [[Niacinamide co-treated with Streptozocin] results in decreased activity of CAT protein] (PMID 20307516)
- Gliclazide inhibits the reaction [[Streptozocin co-treated with Niacinamide] results in decreased activity of CAT protein] (PMID 21439372)
- Gliclazide inhibits the reaction [Streptozocin results in decreased activity of CAT protein] (PMID 20643114)
- [Glyburide co-treated with Dimethyl Fumarate] inhibits the reaction [[Streptozocin co-treated with Dietary Fats] results in decreased expression of CAT protein] (PMID 36999408)
- Glyburide inhibits the reaction [[Dietary Sugars co-treated with Dietary Fats co-treated with Streptozocin] results in decreased activity of CAT protein] (PMID 36510688)
- Glyburide inhibits the reaction [[Streptozocin co-treated with Dietary Fats] results in decreased expression of CAT protein] (PMID 36999408)
- Glyburide inhibits the reaction [Streptozocin results in decreased activity of CAT protein] (PMID 23716880, 26286522, 26748309)
- Glyburide inhibits the reaction [Streptozocin results in decreased expression of CAT protein] (PMID 24760747, 33724628)
- hesperetin inhibits the reaction [[Streptozocin co-treated with Dietary Fats] results in decreased expression of CAT protein] (PMID 34922902)
- Imatinib Mesylate inhibits the reaction [Streptozocin results in decreased activity of CAT protein] (PMID 32710900)
- Imipramine inhibits the reaction [Streptozocin results in increased activity of CAT protein] (PMID 34352274)
- INS1 protein inhibits the reaction [Streptozocin results in increased activity of CAT protein] (PMID 34352274)
- isoquercitrin inhibits the reaction [Streptozocin results in decreased activity of CAT protein] (PMID 30817903)
- Losartan inhibits the reaction [Streptozocin results in decreased activity of CAT protein] (PMID 30958922)
- mangiferin inhibits the reaction [Streptozocin results in decreased activity of CAT protein] (PMID 29223569)
- Melatonin inhibits the reaction [Streptozocin results in decreased activity of CAT protein] (PMID 26286521)
- Metformin inhibits the reaction [[Fructose co-treated with Streptozocin] results in decreased activity of CAT protein] (PMID 33823243)
- Metformin inhibits the reaction [[Streptozocin co-treated with Dietary Fats] results in decreased expression of CAT protein] (PMID 36999408)
- Metformin inhibits the reaction [Streptozocin results in decreased activity of CAT protein] (PMID 30958922, 35414346, 38602238)
- Metformin inhibits the reaction [Streptozocin results in decreased expression of CAT mRNA] (PMID 21457706, 33639173)
- morin analog inhibits the reaction [[Streptozocin co-treated with Dietary Fats] results in decreased activity of CAT protein] (PMID 24854284)
- morin inhibits the reaction [Streptozocin results in decreased activity of CAT protein] (PMID 35414346)
- myrsinoic acid B inhibits the reaction [Streptozocin results in increased activity of CAT protein] (PMID 34352274)
- myrtenol inhibits the reaction [Streptozocin results in decreased activity of CAT protein] (PMID 34477272)
- naringenin inhibits the reaction [Streptozocin results in decreased activity of CAT protein] (PMID 29223569)
- nerolidol inhibits the reaction [[Dietary Fats co-treated with Streptozocin] results in decreased activity of CAT protein] (PMID 36169646)
- [Niacinamide co-treated with Streptozocin] results in decreased activity of CAT protein (PMID 20307516, 21630391)
- notoginsenoside R1 inhibits the reaction [Streptozocin results in decreased activity of CAT protein] (PMID 25503068)
- palbinone inhibits the reaction [Streptozocin results in decreased activity of CAT protein] (PMID 32202043)
- [Phytic Acid co-treated with Inositol] inhibits the reaction [Streptozocin results in decreased activity of CAT protein] (PMID 28757134)
- [pimagedine co-treated with Fatty Acids, Omega-3] inhibits the reaction [Streptozocin results in increased activity of CAT protein] (PMID 12123627)
- pinitol inhibits the reaction [Streptozocin results in decreased activity of CAT protein] (PMID 20643114)
- Pioglitazone inhibits the reaction [[Streptozocin co-treated with Dietary Fats] results in decreased activity of CAT protein] (PMID 27350165)
- Pioglitazone inhibits the reaction [[Streptozocin co-treated with Niacinamide] results in decreased activity of CAT protein] (PMID 29247773)
- Pioglitazone inhibits the reaction [Streptozocin results in decreased activity of CAT protein] (PMID 29233026)
- piperlongumine inhibits the reaction [Streptozocin results in decreased expression of CAT protein] (PMID 33724628)
- Plant Extracts inhibits the reaction [[Streptozocin co-treated with Dietary Fats] results in decreased expression of CAT protein] (PMID 34922902)
- [Propolis co-treated with Chlorpyrifos co-treated with Streptozocin] results in increased activity of CAT protein (PMID 31400774)
- [Propolis co-treated with Streptozocin] results in increased activity of CAT protein (PMID 31400774)
- Propolis inhibits the reaction [[Streptozocin co-treated with Chlorpyrifos] results in increased activity of CAT protein] (PMID 31400774)
- Propolis inhibits the reaction [Streptozocin results in increased activity of CAT protein] (PMID 31400774)
- [Quercetin co-treated with coenzyme Q10] inhibits the reaction [Streptozocin results in increased activity of CAT protein] (PMID 12242689)
- [Quercetin co-treated with Streptozocin] results in increased activity of CAT protein (PMID 11424224)
- Quercetin inhibits the reaction [[Streptozocin co-treated with Dietary Fats] results in decreased expression of CAT protein] (PMID 34922902)
- Quercetin inhibits the reaction [[Streptozocin co-treated with Niacinamide] results in decreased expression of CAT protein] (PMID 37566541)
- Quercetin inhibits the reaction [Streptozocin results in decreased activity of CAT protein] (PMID 26286521)
- Quercetin inhibits the reaction [Streptozocin results in decreased expression of CAT protein] (PMID 26690102)
- Quercetin inhibits the reaction [Streptozocin results in increased activity of CAT protein] (PMID 16177186)
- Resveratrol inhibits the reaction [[Niacinamide co-treated with Streptozocin] results in decreased activity of CAT protein] (PMID 20307516)
- Resveratrol inhibits the reaction [[Streptozocin co-treated with Niacinamide] results in decreased activity of CAT protein] (PMID 21439372, 23677724)
- Resveratrol inhibits the reaction [Streptozocin results in decreased activity of CAT protein] (PMID 26286521, 26499206)
- Resveratrol inhibits the reaction [Streptozocin results in decreased expression of and results in decreased activity of CAT protein] (PMID 24740756)
- Resveratrol inhibits the reaction [Streptozocin results in decreased expression of CAT mRNA] (PMID 22733486)
- Resveratrol promotes the reaction [Streptozocin results in decreased expression of CAT mRNA] (PMID 24740756)
- rhapontin inhibits the reaction [Streptozocin results in decreased activity of CAT protein] (PMID 32662907)
- Rosiglitazone affects the reaction [[Streptozocin co-treated with Dietary Carbohydrates co-treated with Dietary Fats] affects the activity of CAT protein] (PMID 20828602)
- [Rosiglitazone co-treated with Dietary Fats co-treated with Streptozocin] results in decreased activity of CAT protein (PMID 29441829)
- S-allylcysteine inhibits the reaction [Streptozocin results in decreased expression of CAT protein] (PMID 20951120)
- Saponins inhibits the reaction [[Streptozocin co-treated with Niacinamide] results in decreased activity of CAT protein] (PMID 29247773)
- sodium arsenate promotes the reaction [Streptozocin results in decreased activity of CAT protein] (PMID 30847815)
- Sodium Selenite inhibits the reaction [Streptozocin results in decreased activity of CAT protein] (PMID 22476978)
- [Streptozocin co-treated with bisphenol A] results in decreased expression of CAT protein (PMID 35187753)
- [Streptozocin co-treated with Chlorpyrifos] results in increased activity of CAT protein (PMID 31400774)
- [Streptozocin co-treated with Dietary Carbohydrates co-treated with Dietary Fats] affects the activity of CAT protein (PMID 20828602)
- [Streptozocin co-treated with Dietary Fats] results in decreased activity of CAT protein (PMID 24854284, 26341651, 27350165)
- [Streptozocin co-treated with Dietary Fats] results in decreased expression of CAT protein (PMID 34922902, 36999408)
- [Streptozocin co-treated with Isoproterenol] affects the activity of CAT protein (PMID 24954035)
- [Streptozocin co-treated with Niacinamide] results in decreased activity of CAT protein (PMID 21382363, 21439372, 22056647)
- [Streptozocin co-treated with Niacinamide] results in decreased expression of CAT protein (PMID 37566541)
- Streptozocin inhibits the reaction [Lipopolysaccharides results in increased expression of CAT protein] (PMID 9522273)
- Streptozocin inhibits the reaction [Streptozocin results in increased expression of CAT protein] (PMID 9522273)
- Streptozocin promotes the reaction [Chlorpyrifos results in increased activity of CAT protein] (PMID 31400774)
- Streptozocin results in decreased expression of and results in decreased activity of CAT protein (PMID 24740756)
- Streptozocin results in increased expression of and results in increased activity of CAT protein (PMID 25617480)
- Thioctic Acid inhibits the reaction [Streptozocin results in decreased activity of CAT protein] (PMID 38602238)
- thymoquinone inhibits the reaction [[Streptozocin co-treated with Niacinamide] results in decreased activity of CAT protein] (PMID 21382363)
- Tocotrienols inhibits the reaction [Streptozocin results in decreased expression of CAT protein] (PMID 19464315)
- U 78517F inhibits the reaction [Streptozocin results in decreased expression of CAT protein] (PMID 16581090)
- vanillin inhibits the reaction [[Fructose co-treated with Streptozocin] results in decreased activity of CAT protein] (PMID 33823243)
- Zinc Compounds inhibits the reaction [[Streptozocin co-treated with Dietary Fats] results in decreased activity of CAT protein] (PMID 24854284)
- [Zinc co-treated with Selenium] inhibits the reaction [Streptozocin results in decreased expression of CAT protein] (PMID 32233808)
- Zinc inhibits the reaction [Streptozocin results in decreased activity of CAT protein] (PMID 31009641)
- [Zinc Sulfate results in increased abundance of Zinc] inhibits the reaction [Streptozocin results in decreased activity of CAT protein] (PMID 32864810)
- Resveratrol inhibits the reaction [Streptozocin promotes the reaction [CAV1 protein binds to NOS3 protein]] (PMID 18266981)
- Resveratrol inhibits the reaction [Streptozocin results in increased expression of CAV1 protein] (PMID 18266981)
- Streptozocin promotes the reaction [CAV1 protein binds to NOS3 protein] (PMID 18266981)
- Resveratrol inhibits the reaction [Streptozocin inhibits the reaction [CAV3 protein binds to SLC2A4 protein]] (PMID 18266981)
- Resveratrol inhibits the reaction [Streptozocin results in decreased expression of CAV3 protein] (PMID 18266981)
- Streptozocin inhibits the reaction [CAV3 protein binds to SLC2A4 protein] (PMID 18266981)
- dapagliflozin inhibits the reaction [[Streptozocin co-treated with Fructose] results in increased expression of and results in increased secretion of CCL2 protein] (PMID 30551545)
- diphenyldiselenide inhibits the reaction [Streptozocin results in increased expression of CCL2 mRNA] (PMID 33639173)
- Flavonoids inhibits the reaction [Streptozocin results in increased expression of CCL2 protein] (PMID 31696645)
- Metformin inhibits the reaction [[Streptozocin co-treated with Fructose] results in increased expression of and results in increased secretion of CCL2 protein] (PMID 30551545)
- Metformin inhibits the reaction [Streptozocin results in increased expression of CCL2 mRNA] (PMID 33639173)
- moutan cortex inhibits the reaction [Streptozocin results in increased expression of and results in increased secretion of CCL2 protein] (PMID 27664441)
- Mycophenolic Acid inhibits the reaction [Streptozocin results in increased expression of CCL2 mRNA] (PMID 17624267)
- Mycophenolic Acid inhibits the reaction [Streptozocin results in increased expression of CCL2 protein] (PMID 17624267)
- PD 123319 inhibits the reaction [Streptozocin results in increased expression of CCL2 mRNA] (PMID 15284299)
- Pentoxifylline inhibits the reaction [Streptozocin results in increased expression of CCL2 protein] (PMID 19921414)
- procyanidin B2 inhibits the reaction [Streptozocin results in increased expression of CCL2 mRNA] (PMID 25199697)
- prolinedithiocarbamate inhibits the reaction [Streptozocin results in increased expression of CCL2 mRNA] (PMID 15284299)
- Resveratrol inhibits the reaction [Streptozocin results in increased expression of CCL2 protein] (PMID 24513509)
- Rosiglitazone inhibits the reaction [Streptozocin results in increased expression of CCL2 mRNA] (PMID 18413206)
- [Streptozocin co-treated with Fructose] results in increased expression of and results in increased secretion of CCL2 protein (PMID 30551545)
